A KEGG ortholog group

[Pathways]
Pathways in cancer (map05200)
Transcriptional misregulation in cancer (map05202)
Acute myeloid leukemia (map05221)

[Diseases]
Acute myeloid leukemia (H00003)
Skeletal defects, genital hypoplasia, and mental retardation (H00969)
Acute promyelocytic leukemia (H02542)

[Functional classification]
KEGG Orthology (KO) > Brite Hierarchies > Protein families: genetic information processing > Transcription factors
KEGG Orthology (KO) > Brite Hierarchies > Protein families: genetic information processing > Ubiquitin system
Transcription factors > Eukaryotic type > Zinc finger > Cys2His2 BTB-ZF factors
Ubiquitin system > Ubiquitin ligases (E3) > Multi subunit type E3 > Cul3 complex > Adoptor and target recognizing subunit (BTB)

This ortholog is zinc finger and BTB domain-containing protein 16.
KEGG ortholog K10055
Symbol: ZBTB16, PLZF

[Genes in model organisms]
Homo sapiens (human): ZBTB16
Mus musculus (house mouse): Zbtb16
Rattus norvegicus (rat): Zbtb16
Danio rerio (zebrafish): zbtb16a, zbtb16b

[References]
Furukawa M et al. Targeting of protein ubiquitination by BTB-Cullin 3-Roc1 ubiquitin ligases. Nat Cell Biol 5:1001-7 (2003) doi:10.1038/ncb1056
